Curated chemical-gene interactions, Comparative Toxicogenomics Database
Organism: Mus musculus

Interactions in context:
- the compound inhibits the reaction [Acetaminophen results in decreased expression of CYP7A1 mRNA] (PMID 39952301)
- the compound inhibits the reaction [Acetaminophen results in decreased expression of ELOVL3 mRNA] (PMID 39952301)
- the compound affects the reaction [Acetaminophen results in increased expression of GOT1 protein] (PMID 39952301)
- the compound affects the reaction [Acetaminophen results in increased expression of GPT protein] (PMID 39952301)
- the compound inhibits the reaction [Acetaminophen results in increased expression of IL6 protein] (PMID 39952301)
- [the compound co-treated with Acetaminophen] results in decreased phosphorylation of MAPK3 protein (PMID 39952301)
- [the compound co-treated with Acetaminophen] results in decreased expression of MAPK9 protein (PMID 39952301)
- the compound inhibits the reaction [Acetaminophen results in increased phosphorylation of MAPK9 protein] (PMID 39952301)
- the compound inhibits the reaction [Acetaminophen results in decreased expression of SCD1 mRNA] (PMID 39952301)
- the compound inhibits the reaction [Acetaminophen results in increased expression of TNF protein] (PMID 39952301)

Effects on cell and tissue processes:
- the compound inhibits the reaction [Acetaminophen results in decreased cell redox homeostasis], in Liver (PMID 39952301)
- the compound inhibits the reaction [Acetaminophen results in increased negative regulation of superoxide dismutase activity], in Liver (PMID 39952301)
- the compound affects the reaction [Acetaminophen results in increased positive regulation of necrotic cell death], in Liver (PMID 39952301)

Compound: magnolin (MeSH C094148)
